Amino-Acids-20 (cpd22369) in ModelSEED biochemistry

formula C2H4NO2R, charge 0; SMILES *[C@H]([NH3+])C(=O)[O-]

Synonyms: a protein-building amino acid; a proteinogenic amino acid; a standard alpha amino acid

MetaCyc Amino-Acids-20

Formed in:
- L-Asparagine + 2-Oxo-carboxylates <=> 2-Oxosuccinamate + Amino-Acids-20 (rxn17651, EC 2.6.1.14)
- H2O <=> Amino-Acids-20 (rxn18026, EC 3.4.11.1)
- (nothing) <=> Amino-Acids-20 (rxn18027, EC 3.4.11.10)
- H2O + General-Protein-Substrates <=> Amino-Acids-20 + Peptides (rxn18028, EC 3.4.11.-)
- H2O + TRIPEPTIDES <=> Amino-Acids-20 + DIPEPTIDES (rxn18035, EC 3.4.11.4)
- H2O + Dipeptides-With-Met-Amino <=> L-Methionine + Amino-Acids-20 (rxn18038, EC 3.4.13.12)
- H2O + DIPEPTIDES <=> 2 Amino-Acids-20 (rxn18040, EC 3.4.13.19, 3.4.13.4)
- H2O + Dipeptides-With-Hist-C-Terminal-Position <=> L-Histidine + Amino-Acids-20 (rxn18047, EC 3.4.13.20)
- H2O + Dipeptides-With-Asp-At-N-Terminal <=> L-Aspartate + Amino-Acids-20 (rxn18048, EC 3.4.13.21)
- H2O + Dipeptides-With-Proline-Carboxy <=> L-Proline + Amino-Acids-20 (rxn18049, EC 3.4.13.9)
- H2O + OLIGOPEPTIDES <=> Amino-Acids-20 + Peptides (rxn18059, EC 3.4.16.2)
- Ornithine + 2-Oxo-carboxylates <=> L-Glutamate5-semialdehyde + Amino-Acids-20 (rxn20494, EC 2.6.1.13)
- L-Methionine + 2-Oxo-carboxylates <=> 4-methylthio 2-oxobutyrate + Amino-Acids-20 (rxn20668, EC 2.6.1.88)
- H+ + S-Methyl-L-methionine + 2-Oxo-carboxylates <=> CO2 + Amino-Acids-20 + 3-dimethylsulfoniopropionaldehyde (rxn25821)
- H2O + CPD-12991 <=> Aspartate + Amino-Acids-20 (rxn26043, EC 3.4.19.-)
- L-Methionine + 2-Oxo-Acids <=> 4-methylthio 2-oxobutyrate + Amino-Acids-20 (rxn28265, EC 2.6.1.-)
- Amino-Acids-20 [outside] <=> Amino-Acids-20 [inside] (rxn29366)
- H+ [outside] + Amino-Acids-20 [outside] <=> H+ [inside] + Amino-Acids-20 [inside] (rxn29668)
- H2O + CPD-12991 <=> L-Aspartate + Amino-Acids-20 (rxn40790, EC 3.4.19.5)
- H2O + Aminopeptidase-S-Substrates <=> N-Terminal amino acid + Amino-Acids-20 (rxn42290, EC 3.4.11.24)
- H2O + Dipeptides-With-C-Terminal-Ornithine <=> Ornithine + Amino-Acids-20 (rxn42487, EC 3.4.13.4)
- H2O + PepB-Aminopeptidase-Substrates <=> N-Terminal amino acid + Amino-Acids-20 (rxn42870, EC 3.4.11.23)
- H2O + Carboxypeptidase-Taq-Substrates <=> Amino-Acids-20 + Peptides-holder (rxn43222, EC 3.4.17.19)
- H2O + Exoaminopeptidase-Substrates <=> H+ + Amino-Acids-20 + Peptides-holder (rxn43614)
- H2O + Membrane-PX-Carboxypeptidase-Substrates <=> Amino-Acids-20 + Protein-With-C-Terminal-Pro (rxn43735, EC 3.4.17.16)
- H2O + Carboxypeptidase-T-Substrates <=> Amino-Acids-20 + Peptides-holder (rxn44452, EC 3.4.17.18)
- H2O + Protein-With-N-Terminal-X-Pro <=> Amino-Acids-20 + Protein-With-N-Terminal-Pro (rxn44887, EC 3.4.11.1, 3.4.11.9)
- H2O + Protein-With-N-Terminal-L-Amino-Acid <=> N-Terminal amino acid + Amino-Acids-20 (rxn45043, EC 3.4.11.13, 3.4.11.22)
- H2O + Aminopeptidase-Ey-Substrates <=> N-Terminal amino acid + Amino-Acids-20 (rxn45290, EC 3.4.11.20)
- H2O + Protein-With-N-Terminal-X-Trp <=> Amino-Acids-20 + Protein-With-N-Terminal-Tryptophans (rxn45373, EC 3.4.11.16)
- H2O + Aminopeptidase-Substrates <=> H+ + Amino-Acids-20 + Peptides-holder (rxn45900)
- H2O + Lysosomal-PX-Carboxypeptidase-Substrates <=> Amino-Acids-20 + Protein-With-C-Terminal-Pro (rxn45988, EC 3.4.16.2)
- H2O + Dipeptides-With-C-Terminal-Arg <=> L-Arginine + Amino-Acids-20 (rxn46042)
- H2O + Dipeptides-With-C-Terminal-Lys <=> L-Lysine + Amino-Acids-20 (rxn47319)
- H2O + Carboxypeptidase-C-Substrates <=> Amino-Acids-20 + Peptides-holder (rxn48290, EC 3.4.16.5)
Consumed in:
- 5-L-GLUTAMYL-PEPTIDE + Amino-Acids-20 <=> 5-L-GLUTAMYL-L-AMINO-ACID + Peptides (rxn19758, EC 2.3.2.2)
- H2O + O2 + Amino-Acids-20 <=> NH3 + H2O2 + 2-Oxo-carboxylates (rxn19999, EC 1.4.3.2)
- 2-Oxo-5-methylthiopentanoic acid + Amino-Acids-20 <=> Homomethionine + 2-Oxo-carboxylates (rxn23780, EC 2.6.1.-)
- GSH + Amino-Acids-20 <=> Cys-Gly + 5-L-GLUTAMYL-L-AMINO-ACID (rxn24179, EC 2.3.2.2)
- Amino-Acids-20 + 2-furaldehyde phosphate <=> 2-Oxo-carboxylates + 2-methylamine-furan phosphate (rxn24630)
- Leukotriene C4 + Amino-Acids-20 <=> LTD4 + 5-L-GLUTAMYL-L-AMINO-ACID (rxn26969, EC 2.3.2.2)
- 2-Oxo-6-methylthiohexanoic acid + Amino-Acids-20 <=> Dihomomethionine + 2-Oxo-carboxylates (rxn27069, EC 2.6.1.-)
- 2-Oxo-7-methylthioheptanoic acid + Amino-Acids-20 <=> Trihomomethionine + 2-Oxo-carboxylates (rxn27070, EC 2.6.1.-)
- 8-Methylthio-2-octanoic acid + Amino-Acids-20 <=> Tetrahomomethionine + 2-Oxo-carboxylates (rxn27071, EC 2.6.1.-)
- 9-Methylthio-2-nonanoic acid + Amino-Acids-20 <=> Pentahomomethionine + 2-Oxo-carboxylates (rxn27072, EC 2.6.1.-)
- 10-Methylthio-2-decanoic acid + Amino-Acids-20 <=> Hexahomomethionine + 2-Oxo-carboxylates (rxn27073, EC 2.6.1.-)
- H2O + O2 + Amino-Acids-20 <=> NH3 + H2O2 + 2-Oxo-Acids (rxn27961, EC 1.4.3.2)
- 4-methylthio 2-oxobutyrate + Amino-Acids-20 <=> L-Methionine + Keto-Acid (rxn28133, EC 2.6.1.5)
- ATP + L-Arginine + Amino-Acids-20 <=> ADP + Phosphate + H+ + CPD-17546 (rxn46505, EC 6.3.2.48)
- Amino-Acids-20 + RCTR1 <=> 5-L-GLUTAMYL-L-AMINO-ACID + RCTR2 (rxn57476)
- Amino-Acids-20 + PCTR1 <=> 5-L-GLUTAMYL-L-AMINO-ACID + PCTR2 (rxn57811)
- Amino-Acids-20 + (13R)-S-glutathionyl-(14S)-hydroxy-(4Z,7Z,9E,11E,16Z,19Z)-docosahexaenoate <=> 5-L-GLUTAMYL-L-AMINO-ACID + (13R)-S-cysteinylglycinyl-(14S)-hydroxy-(4Z,7Z,9E,11E,16Z,19Z)-docosahexaenoate (rxn58093)